Pathway figure: Signaling pathways for intestinal microbiota regulating the polarization and activation of intestinal macrophages
Paper: Gut microbiota dysbiosis in inflammatory bowel disease: interaction with intestinal barriers and microbiota-targeted treatment options. Hongjun Xie, et al. Front Cell Infect Microbiol. 2025;15(NA). PMC12245916, F2
Automatic matches of the figure's words to Homo sapiens gene names (unchecked): MYD88, IRF3, IL6, STAT6

Caption: Signaling pathways for intestinal microbiota regulating the polarization and activation of intestinal macrophages. (A). Harmful bacteria-induced M1 polarization and IL-6 secretion: through TLR-MyD88-NF-κb and TLR-TRIF-IF3 signalling pathways. (B). Beneficial bacteria induced M2 polarization: through short chain fat acids (SCFAs) which inhibit HDAC activity and activate the STAT6 signalling pathway. TLRs, toll-like receptors; MyD88, Myeloid Differentiation Primary Response 88; NF-κB, Nuclear Factor kappa-light-chain-enhancer of Activated B cells; TRIF, TIR-domain-containing adapter-inducing interferon-β; IRF3, Interferon Regulatory Factor; M1, macrophage 1 phenotype macrophages; SCFAs, short-chain fatty acids; STAT, Signal Transducer and Activator of Transcription; HDAC, Histone Deacetylase; H, Histone; Ac, Acetyl group; M2, macrophage 2 phenotype macrophages
